Curated chemical-gene interactions, Comparative Toxicogenomics Database (part 9 of 14)
Organism: Mus musculus

- [Tetrachlorodibenzodioxin co-treated with the compound] results in increased expression of MTG1 mRNA (PMID 17942748)
- [Tetrachlorodibenzodioxin co-treated with the compound] results in increased expression of MTHFD1 mRNA (PMID 17942748)
- [Tetrachlorodibenzodioxin co-treated with the compound] results in increased expression of MTHFD2 mRNA (PMID 17942748)
- [Tetrachlorodibenzodioxin co-treated with the compound] results in increased expression of MTHFS mRNA (PMID 17942748)
- [Tetrachlorodibenzodioxin co-treated with the compound] results in increased expression of MTOR mRNA (PMID 17942748)
- [Tetrachlorodibenzodioxin co-treated with the compound] results in increased expression of MTRF1 mRNA (PMID 17942748)
- [Tetrachlorodibenzodioxin co-treated with the compound] results in increased expression of MTSS1 mRNA (PMID 17942748)
- [Tetrachlorodibenzodioxin co-treated with the compound] results in decreased expression of MTX1 mRNA (PMID 17942748)
- [Tetrachlorodibenzodioxin co-treated with the compound] results in increased expression of MTX2 mRNA (PMID 17942748)
- [Tetrachlorodibenzodioxin co-treated with the compound] results in decreased expression of MUP1 mRNA (PMID 17942748)
- [Tetrachlorodibenzodioxin co-treated with the compound] results in decreased expression of MUP3 mRNA (PMID 17942748)
- [Tetrachlorodibenzodioxin co-treated with the compound] results in increased expression of MUS81 mRNA (PMID 17942748)
- [Tetrachlorodibenzodioxin co-treated with the compound] results in increased expression of MUTYH mRNA (PMID 17942748)
- [Tetrachlorodibenzodioxin co-treated with the compound] results in increased expression of MVP mRNA (PMID 17942748)
- [Tetrachlorodibenzodioxin co-treated with the compound] results in increased expression of MXI1 mRNA (PMID 17942748)
- [Tetrachlorodibenzodioxin co-treated with the compound] results in increased expression of MYB mRNA (PMID 17942748)
- [Tetrachlorodibenzodioxin co-treated with the compound] results in increased expression of MYBL2 mRNA (PMID 17942748)
- [Tetrachlorodibenzodioxin co-treated with the compound] results in increased expression of MYBPC2 mRNA (PMID 17942748)
- [Tetrachlorodibenzodioxin co-treated with the compound] results in increased expression of MYBPH mRNA (PMID 17942748)
- [Tetrachlorodibenzodioxin co-treated with the compound] results in increased expression of MYC mRNA (PMID 17942748)
- [Tetrachlorodibenzodioxin co-treated with the compound] results in increased expression of MYCBP mRNA (PMID 17942748)
- [Tetrachlorodibenzodioxin co-treated with the compound] results in increased expression of MYCBPAP mRNA (PMID 17942748)
- [Tetrachlorodibenzodioxin co-treated with the compound] results in increased expression of MYH6 mRNA (PMID 17942748)
- [Tetrachlorodibenzodioxin co-treated with the compound] results in increased expression of MYH7 mRNA (PMID 17942748)
- [Tetrachlorodibenzodioxin co-treated with the compound] results in increased expression of MYL1 mRNA (PMID 17942748)
- [Tetrachlorodibenzodioxin co-treated with the compound] results in increased expression of MYL10 mRNA (PMID 17942748)
- [Tetrachlorodibenzodioxin co-treated with the compound] results in increased expression of MYL2 mRNA (PMID 17942748)
- [Tetrachlorodibenzodioxin co-treated with the compound] results in increased expression of MYL4 mRNA (PMID 17942748)
- [Tetrachlorodibenzodioxin co-treated with the compound] results in increased expression of MYL7 mRNA (PMID 17942748)
- [Tetrachlorodibenzodioxin co-treated with the compound] results in increased expression of MYO1B mRNA (PMID 17942748)
- [Tetrachlorodibenzodioxin co-treated with the compound] results in increased expression of MYO1C mRNA (PMID 17942748)
- [Tetrachlorodibenzodioxin co-treated with the compound] results in increased expression of MYOCD mRNA (PMID 17942748)
- [Tetrachlorodibenzodioxin co-treated with the compound] results in increased expression of NAA10 mRNA (PMID 17942748)
- [Tetrachlorodibenzodioxin co-treated with the compound] results in increased expression of NAA15 mRNA (PMID 17942748)
- [Tetrachlorodibenzodioxin co-treated with the compound] results in increased expression of NAA16 mRNA (PMID 17942748)
- [Tetrachlorodibenzodioxin co-treated with the compound] results in increased expression of NAA35 mRNA (PMID 17942748)
- [Tetrachlorodibenzodioxin co-treated with the compound] results in increased expression of NAGK mRNA (PMID 17942748)
- [Tetrachlorodibenzodioxin co-treated with the compound] results in increased expression of NAMPT mRNA (PMID 17942748)
- [Tetrachlorodibenzodioxin co-treated with the compound] results in increased expression of NANS mRNA (PMID 17942748)
- [Tetrachlorodibenzodioxin co-treated with the compound] results in increased expression of NAP1L1 mRNA (PMID 17942748)
- [Tetrachlorodibenzodioxin co-treated with the compound] results in increased expression of NAP1L5 mRNA (PMID 17942748)
- [Tetrachlorodibenzodioxin co-treated with the compound] results in increased expression of NAPG mRNA (PMID 17942748)
- [Tetrachlorodibenzodioxin co-treated with the compound] results in increased expression of NAT8 mRNA (PMID 17942748)
- [Tetrachlorodibenzodioxin co-treated with the compound] results in decreased expression of NBN mRNA (PMID 17942748)
- [Tetrachlorodibenzodioxin co-treated with the compound] results in increased expression of NCALD mRNA (PMID 17942748)
- [Tetrachlorodibenzodioxin co-treated with the compound] results in increased expression of NCAPH mRNA (PMID 17942748)
- [Tetrachlorodibenzodioxin co-treated with the compound] results in increased expression of NCBP2 mRNA (PMID 17942748)
- [Tetrachlorodibenzodioxin co-treated with the compound] results in increased expression of NCF2 mRNA (PMID 17942748)
- [Tetrachlorodibenzodioxin co-treated with the compound] results in increased expression of NCF4 mRNA (PMID 17942748)
- [Tetrachlorodibenzodioxin co-treated with the compound] results in increased expression of NCKAP1L mRNA (PMID 17942748)
- [Ibuprofen co-treated with hydroxyibuprofen co-treated with Diclofenac co-treated with the compound] results in increased expression of NCOA1 mRNA (PMID 37844793)
- [Tetrachlorodibenzodioxin co-treated with the compound] results in increased expression of NCOA4 mRNA (PMID 17942748)
- [Tetrachlorodibenzodioxin co-treated with the compound] results in increased expression of NDRG1 mRNA (PMID 17942748)
- [Tetrachlorodibenzodioxin co-treated with the compound] results in decreased expression of NDRG2 mRNA (PMID 17942748)
- [Tetrachlorodibenzodioxin co-treated with the compound] results in increased expression of NDST2 mRNA (PMID 17942748)
- [Tetrachlorodibenzodioxin co-treated with the compound] results in increased expression of NDUFA1 mRNA (PMID 17942748)
- [Tetrachlorodibenzodioxin co-treated with the compound] results in increased expression of NDUFA10 mRNA (PMID 17942748)
- [Tetrachlorodibenzodioxin co-treated with the compound] results in increased expression of NDUFA5 mRNA (PMID 17942748)
- [Ibuprofen co-treated with hydroxyibuprofen co-treated with Diclofenac co-treated with the compound] results in decreased expression of NDUFA7 mRNA (PMID 37844793)
- [Tetrachlorodibenzodioxin co-treated with the compound] results in increased expression of NDUFA8 mRNA (PMID 17942748)
- [Tetrachlorodibenzodioxin co-treated with the compound] results in increased expression of NDUFA9 mRNA (PMID 17942748)
- [Tetrachlorodibenzodioxin co-treated with the compound] results in increased expression of NDUFB2 mRNA (PMID 17942748)
- [Tetrachlorodibenzodioxin co-treated with the compound] results in increased expression of NDUFB5 mRNA (PMID 17942748)
- [Tetrachlorodibenzodioxin co-treated with the compound] results in increased expression of NDUFB7 mRNA (PMID 17942748)
- [Tetrachlorodibenzodioxin co-treated with the compound] results in increased expression of NDUFB8 mRNA (PMID 17942748)
- [Tetrachlorodibenzodioxin co-treated with the compound] results in increased expression of NDUFB9 mRNA (PMID 17942748)
- [Tetrachlorodibenzodioxin co-treated with the compound] results in increased expression of NDUFC2 mRNA (PMID 17942748)
- [Tetrachlorodibenzodioxin co-treated with the compound] results in increased expression of NDUFS1 mRNA (PMID 17942748)
- [Tetrachlorodibenzodioxin co-treated with the compound] results in increased expression of NDUFS2 mRNA (PMID 17942748)
- [Tetrachlorodibenzodioxin co-treated with the compound] results in increased expression of NDUFS3 mRNA (PMID 17942748)
- [Tetrachlorodibenzodioxin co-treated with the compound] results in increased expression of NDUFS5 mRNA (PMID 17942748)
- [Tetrachlorodibenzodioxin co-treated with the compound] results in increased expression of NDUFS8 mRNA (PMID 17942748)
- [Tetrachlorodibenzodioxin co-treated with the compound] results in increased expression of NDUFV1 mRNA (PMID 17942748)
- [Tetrachlorodibenzodioxin co-treated with the compound] results in increased expression of NDUFV2 mRNA (PMID 17942748)
- [Tetrachlorodibenzodioxin co-treated with the compound] results in increased expression of NECAB3 mRNA (PMID 17942748)
- [Tetrachlorodibenzodioxin co-treated with the compound] results in increased expression of NEDD1 mRNA (PMID 17942748)
- [Tetrachlorodibenzodioxin co-treated with the compound] results in increased expression of NEDD4L mRNA (PMID 17942748)
- [Tetrachlorodibenzodioxin co-treated with the compound] results in increased expression of NEDD8 mRNA (PMID 17942748)
- [Tetrachlorodibenzodioxin co-treated with the compound] results in increased expression of NEFL mRNA (PMID 17942748)
- [Tetrachlorodibenzodioxin co-treated with the compound] results in increased expression of NEIL3 mRNA (PMID 17942748)
- [Tetrachlorodibenzodioxin co-treated with the compound] results in increased expression of NEK4 mRNA (PMID 17942748)
- [Tetrachlorodibenzodioxin co-treated with the compound] results in increased expression of NEK6 mRNA (PMID 17942748)
- [Tetrachlorodibenzodioxin co-treated with the compound] results in increased expression of NEK8 mRNA (PMID 17942748)
- [Tetrachlorodibenzodioxin co-treated with the compound] results in increased expression of NELFA mRNA (PMID 17942748)
- [Tetrachlorodibenzodioxin co-treated with the compound] results in increased expression of NELFCD mRNA (PMID 17942748)
- [Tetrachlorodibenzodioxin co-treated with the compound] results in increased expression of NELFE mRNA (PMID 17942748)
- [Tetrachlorodibenzodioxin co-treated with the compound] results in increased expression of NES mRNA (PMID 17942748)
- [Tetrachlorodibenzodioxin co-treated with the compound] results in increased expression of NEU1 mRNA (PMID 17942748)
- [Tetrachlorodibenzodioxin co-treated with the compound] results in increased expression of NEU2 mRNA (PMID 17942748)
- Streptozocin inhibits the reaction [the compound results in increased expression of NEUROD1 mRNA] (PMID 29935216)
- [Tetrachlorodibenzodioxin co-treated with the compound] results in increased expression of NEUROD2 mRNA (PMID 17942748)
- [Tetrachlorodibenzodioxin co-treated with the compound] results in increased expression of NF2 mRNA (PMID 17942748)
- [Tetrachlorodibenzodioxin co-treated with the compound] results in increased expression of NFATC3 mRNA (PMID 17942748)
- [Tetrachlorodibenzodioxin co-treated with the compound] results in increased expression of NFE2L1 mRNA (PMID 17942748)
- [Tetrachlorodibenzodioxin co-treated with the compound] results in increased expression of NFIC mRNA (PMID 17942748)
- [Tetrachlorodibenzodioxin co-treated with the compound] results in increased expression of NFKBIL1 mRNA (PMID 17942748)
- [Tetrachlorodibenzodioxin co-treated with the compound] results in increased expression of NFKBIZ mRNA (PMID 17942748)
- [Tetrachlorodibenzodioxin co-treated with the compound] results in increased expression of NFRKB mRNA (PMID 17942748)
- [Tetrachlorodibenzodioxin co-treated with the compound] results in increased expression of NFX1 mRNA (PMID 17942748)
- [Tetrachlorodibenzodioxin co-treated with the compound] results in increased expression of NFYB mRNA (PMID 17942748)
- [Tetrachlorodibenzodioxin co-treated with the compound] results in increased expression of NGF mRNA (PMID 17942748)
- [Tetrachlorodibenzodioxin co-treated with the compound] results in increased expression of NGP mRNA (PMID 17942748)
- [Tetrachlorodibenzodioxin co-treated with the compound] results in increased expression of NHSL1 mRNA (PMID 17942748)
- [Tetrachlorodibenzodioxin co-treated with the compound] results in decreased expression of NID2 mRNA (PMID 17942748)
- [Tetrachlorodibenzodioxin co-treated with the compound] results in increased expression of NIFK mRNA (PMID 17942748)
- [Tetrachlorodibenzodioxin co-treated with the compound] results in increased expression of NINJ1 mRNA (PMID 17942748)
- [Tetrachlorodibenzodioxin co-treated with the compound] results in increased expression of NKIRAS1 mRNA (PMID 17942748)
- [Tetrachlorodibenzodioxin co-treated with the compound] results in increased expression of NKIRAS2 mRNA (PMID 17942748)
- [Tetrachlorodibenzodioxin co-treated with the compound] results in increased expression of NLK mRNA (PMID 17942748)
- [Tetrachlorodibenzodioxin co-treated with the compound] results in increased expression of NLRP6 mRNA (PMID 17942748)
- Fulvestrant inhibits the reaction [the compound results in increased expression of NME1 mRNA] (PMID 16467188)
- [Tetrachlorodibenzodioxin co-treated with the compound] results in increased expression of NME1 mRNA (PMID 17942748)
- [Tetrachlorodibenzodioxin co-treated with the compound] results in increased expression of NME6 mRNA (PMID 17942748)
- [Tetrachlorodibenzodioxin co-treated with the compound] results in increased expression of NME8 mRNA (PMID 17942748)
- [Tetrachlorodibenzodioxin co-treated with the compound] results in increased expression of NNAT mRNA (PMID 17942748)
- [Tetrachlorodibenzodioxin co-treated with the compound] results in increased expression of NNMT mRNA (PMID 17942748)
- [Tetrachlorodibenzodioxin co-treated with the compound] results in increased expression of NOL7 mRNA (PMID 17942748)
- [Tetrachlorodibenzodioxin co-treated with the compound] results in increased expression of NOL8 mRNA (PMID 17942748)
- [Tetrachlorodibenzodioxin co-treated with the compound] results in increased expression of NOLA2 mRNA (PMID 17942748)
- [Tetrachlorodibenzodioxin co-treated with the compound] results in increased expression of NOLA3 mRNA (PMID 17942748)
- [Tetrachlorodibenzodioxin co-treated with the compound] results in increased expression of NOMO1 mRNA (PMID 17942748)
- [Tetrachlorodibenzodioxin co-treated with the compound] results in increased expression of NONO mRNA (PMID 17942748)
- [Tetrachlorodibenzodioxin co-treated with the compound] results in increased expression of NOP53 mRNA (PMID 17942748)
- [Tetrachlorodibenzodioxin co-treated with the compound] results in increased expression of NOP56 mRNA (PMID 17942748)
- [Tetrachlorodibenzodioxin co-treated with the compound] results in increased expression of NOP58 mRNA (PMID 17942748)
- [the compound co-treated with Streptozocin] results in decreased expression of NOS2 protein (PMID 29935216)
- Streptozocin inhibits the reaction [the compound results in decreased expression of NOS2 mRNA] (PMID 29935216)
- [Tetrachlorodibenzodioxin co-treated with the compound] results in increased expression of NOS3 mRNA (PMID 17942748)
- [Tetrachlorodibenzodioxin co-treated with the compound] results in increased expression of NOTCH1 mRNA (PMID 17942748)
- [Tetrachlorodibenzodioxin co-treated with the compound] results in increased expression of NOTCH3 mRNA (PMID 17942748)
- [Tetrachlorodibenzodioxin co-treated with the compound] results in increased expression of NOXO1 mRNA (PMID 17942748)
- [Tetrachlorodibenzodioxin co-treated with the compound] results in decreased expression of NPC2 mRNA (PMID 17942748)
- [Tetrachlorodibenzodioxin co-treated with the compound] results in increased expression of NPEPL1 mRNA (PMID 17942748)
- [Tetrachlorodibenzodioxin co-treated with the compound] results in increased expression of NPEPPS mRNA (PMID 17942748)
- [Tetrachlorodibenzodioxin co-treated with the compound] results in increased expression of NPHS2 mRNA (PMID 17942748)
- [Tetrachlorodibenzodioxin co-treated with the compound] results in decreased expression of NPM1 mRNA (PMID 17942748)
- [Tetrachlorodibenzodioxin co-treated with the compound] results in increased expression of NPTN mRNA (PMID 17942748)
- [Tetrachlorodibenzodioxin co-treated with the compound] results in increased expression of NR0B1 mRNA (PMID 17942748)
- alisol B 23-acetate promotes the reaction [the compound results in increased expression of NR0B2 mRNA] (PMID 26040663)
- pregna-4,17-diene-3,16-dione inhibits the reaction [alisol B 23-acetate promotes the reaction [the compound results in increased expression of NR0B2 mRNA]] (PMID 26040663)
- pregna-4,17-diene-3,16-dione inhibits the reaction [the compound results in increased expression of NR0B2 mRNA] (PMID 26040663)
- [Tetrachlorodibenzodioxin co-treated with the compound] results in increased expression of NR0B2 mRNA (PMID 17942748)
- [Ibuprofen co-treated with hydroxyibuprofen co-treated with Diclofenac co-treated with the compound] results in increased expression of NR1D1 mRNA (PMID 37844793)
- [Tetrachlorodibenzodioxin co-treated with the compound] results in increased expression of NR1H3 mRNA (PMID 17942748)
- SRT1720 inhibits the reaction [the compound results in decreased expression of NR1H4 mRNA] (PMID 27818225)
- SRT1720 inhibits the reaction [the compound results in decreased expression of NR1H4 protein] (PMID 27818225)
- [Tetrachlorodibenzodioxin co-treated with the compound] results in increased expression of NR1I3 mRNA (PMID 17942748)
- [Tetrachlorodibenzodioxin co-treated with the compound] results in increased expression of NR2E3 mRNA (PMID 17942748)
- [Tetrachlorodibenzodioxin co-treated with the compound] results in increased expression of NR5A1 mRNA (PMID 17942748)
- [Tetrachlorodibenzodioxin co-treated with the compound] results in increased expression of NR5A2 mRNA (PMID 17942748)
- [Tetrachlorodibenzodioxin co-treated with the compound] results in increased expression of NRADD mRNA (PMID 17942748)
- [Tetrachlorodibenzodioxin co-treated with the compound] results in increased expression of NRBP1 mRNA (PMID 17942748)
- [Tetrachlorodibenzodioxin co-treated with the compound] results in increased expression of NRIP3 mRNA (PMID 17942748)
- [Tetrachlorodibenzodioxin co-treated with the compound] results in increased expression of NRM mRNA (PMID 17942748)
- [Tetrachlorodibenzodioxin co-treated with the compound] results in increased expression of NRXN1 mRNA (PMID 17942748)
- [Tetrachlorodibenzodioxin co-treated with the compound] results in increased expression of NSG2 mRNA (PMID 17942748)
- [Tetrachlorodibenzodioxin co-treated with the compound] results in increased expression of NSUN2 mRNA (PMID 17942748)
- [Tetrachlorodibenzodioxin co-treated with the compound] results in increased expression of NSUN6 mRNA (PMID 17942748)
- [Tetrachlorodibenzodioxin co-treated with the compound] results in increased expression of NT5C2 mRNA (PMID 17942748)
- [Tetrachlorodibenzodioxin co-treated with the compound] results in increased expression of NT5C3 mRNA (PMID 17942748)
- [Tetrachlorodibenzodioxin co-treated with the compound] results in increased expression of NT5M mRNA (PMID 17942748)
- [Tetrachlorodibenzodioxin co-treated with the compound] results in increased expression of NTAN1 mRNA (PMID 17942748)
- [Tetrachlorodibenzodioxin co-treated with the compound] results in increased expression of NTHL1 mRNA (PMID 17942748)
- [Tetrachlorodibenzodioxin co-treated with the compound] results in increased expression of NUCB1 mRNA (PMID 17942748)
- [Tetrachlorodibenzodioxin co-treated with the compound] results in increased expression of NUCB2 mRNA (PMID 17942748)
- [Tetrachlorodibenzodioxin co-treated with the compound] results in increased expression of NUDC mRNA (PMID 17942748)
- [Tetrachlorodibenzodioxin co-treated with the compound] results in increased expression of NUDT1 mRNA (PMID 17942748)
- [Tetrachlorodibenzodioxin co-treated with the compound] results in increased expression of NUDT21 mRNA (PMID 17942748)
- [Tetrachlorodibenzodioxin co-treated with the compound] results in increased expression of NUDT4 mRNA (PMID 17942748)
- [Tetrachlorodibenzodioxin co-treated with the compound] results in increased expression of NUDT6 mRNA (PMID 17942748)
- [Tetrachlorodibenzodioxin co-treated with the compound] results in increased expression of NUDT8 mRNA (PMID 17942748)
- [Tetrachlorodibenzodioxin co-treated with the compound] results in increased expression of NUF2 mRNA (PMID 17942748)
- [Tetrachlorodibenzodioxin co-treated with the compound] results in increased expression of NUFIP1 mRNA (PMID 17942748)
- [Tetrachlorodibenzodioxin co-treated with the compound] results in increased expression of NUP133 mRNA (PMID 17942748)
- [Tetrachlorodibenzodioxin co-treated with the compound] results in increased expression of NUP153 mRNA (PMID 17942748)
- [Tetrachlorodibenzodioxin co-treated with the compound] results in increased expression of NUP155 mRNA (PMID 17942748)
- [Tetrachlorodibenzodioxin co-treated with the compound] results in increased expression of NUP35 mRNA (PMID 17942748)
- [Tetrachlorodibenzodioxin co-treated with the compound] results in increased expression of NUP42 mRNA (PMID 17942748)
- [Tetrachlorodibenzodioxin co-treated with the compound] results in increased expression of NUP50 mRNA (PMID 17942748)
- [Tetrachlorodibenzodioxin co-treated with the compound] results in increased expression of NUP93 mRNA (PMID 17942748)
- [Tetrachlorodibenzodioxin co-treated with the compound] results in increased expression of NUSAP1 mRNA (PMID 17942748)
- [Tetrachlorodibenzodioxin co-treated with the compound] results in increased expression of NXF1 mRNA (PMID 17942748)
- [Tetrachlorodibenzodioxin co-treated with the compound] results in increased expression of NXPH3 mRNA (PMID 17942748)
- [Tetrachlorodibenzodioxin co-treated with the compound] results in increased expression of NXT1 mRNA (PMID 17942748)
- [Tetrachlorodibenzodioxin co-treated with the compound] results in increased expression of OAS1A mRNA (PMID 17942748)
- [Tetrachlorodibenzodioxin co-treated with the compound] results in increased expression of OAS1F mRNA (PMID 17942748)
- [Tetrachlorodibenzodioxin co-treated with the compound] results in increased expression of OAS2 mRNA (PMID 17942748)
- [Tetrachlorodibenzodioxin co-treated with the compound] results in increased expression of OAZ1 mRNA (PMID 17942748)
- [Tetrachlorodibenzodioxin co-treated with the compound] results in increased expression of OBSCN mRNA (PMID 17942748)
- [Ibuprofen co-treated with hydroxyibuprofen co-treated with Diclofenac co-treated with the compound] results in decreased expression of OCA2 mRNA (PMID 37844793)
- [Tetrachlorodibenzodioxin co-treated with the compound] results in increased expression of OCIAD1 mRNA (PMID 17942748)
- [Tetrachlorodibenzodioxin co-treated with the compound] results in increased expression of ODC1 mRNA (PMID 17942748)
- [Tetrachlorodibenzodioxin co-treated with the compound] results in increased expression of OGA mRNA (PMID 17942748)
- [Tetrachlorodibenzodioxin co-treated with the compound] results in increased expression of OGFR mRNA (PMID 17942748)
- [Tetrachlorodibenzodioxin co-treated with the compound] results in increased expression of OGN mRNA (PMID 17942748)
- [Tetrachlorodibenzodioxin co-treated with the compound] results in increased expression of OLFM1 mRNA (PMID 17942748)
- [Tetrachlorodibenzodioxin co-treated with the compound] results in increased expression of OLFML3 mRNA (PMID 17942748)
- [Ibuprofen co-treated with hydroxyibuprofen co-treated with Diclofenac co-treated with the compound] results in decreased expression of OMT2A mRNA (PMID 37844793)
- [Ibuprofen co-treated with hydroxyibuprofen co-treated with Diclofenac co-treated with the compound] results in decreased expression of OOEP mRNA (PMID 37844793)
- [Ibuprofen co-treated with hydroxyibuprofen co-treated with Diclofenac co-treated with the compound] results in decreased expression of OOSP1 mRNA (PMID 37844793)
- [Tetrachlorodibenzodioxin co-treated with the compound] results in increased expression of OPA1 mRNA (PMID 17942748)
- [Tetrachlorodibenzodioxin co-treated with the compound] results in decreased expression of OPLAH mRNA (PMID 17942748)
- [Tetrachlorodibenzodioxin co-treated with the compound] results in increased expression of ORC3 mRNA (PMID 17942748)
- [Tetrachlorodibenzodioxin co-treated with the compound] results in increased expression of ORC6 mRNA (PMID 17942748)
- [Tetrachlorodibenzodioxin co-treated with the compound] results in increased expression of ORMDL3 mRNA (PMID 17942748)
- [Tetrachlorodibenzodioxin co-treated with the compound] results in increased expression of OSBPL1A mRNA (PMID 17942748)
- [Tetrachlorodibenzodioxin co-treated with the compound] results in increased expression of OSBPL2 mRNA (PMID 17942748)
- [Tetrachlorodibenzodioxin co-treated with the compound] results in increased expression of OSR1 mRNA (PMID 17942748)
- [Tetrachlorodibenzodioxin co-treated with the compound] results in increased expression of OSTF1 mRNA (PMID 17942748)
- [Tetrachlorodibenzodioxin co-treated with the compound] results in increased expression of OTOF mRNA (PMID 17942748)
- [Tetrachlorodibenzodioxin co-treated with the compound] results in increased expression of OTUB2 mRNA (PMID 17942748)
- [Tetrachlorodibenzodioxin co-treated with the compound] results in increased expression of OVOL1 mRNA (PMID 17942748)
- [Tetrachlorodibenzodioxin co-treated with the compound] results in increased expression of OVOL2 mRNA (PMID 17942748)
- [Tetrachlorodibenzodioxin co-treated with the compound] results in increased expression of OXCT1 mRNA (PMID 17942748)
- [Tetrachlorodibenzodioxin co-treated with the compound] results in increased expression of OXCT2B mRNA (PMID 17942748)
- [Ibuprofen co-treated with hydroxyibuprofen co-treated with Diclofenac co-treated with the compound] results in increased expression of OXTR mRNA (PMID 37844793)
- [Tetrachlorodibenzodioxin co-treated with the compound] results in increased expression of P2RX2 mRNA (PMID 17942748)
- [Tetrachlorodibenzodioxin co-treated with the compound] results in increased expression of P4HA2 mRNA (PMID 17942748)
- [Tetrachlorodibenzodioxin co-treated with the compound] results in increased expression of P4HB mRNA (PMID 17942748)
- [Tetrachlorodibenzodioxin co-treated with the compound] results in increased expression of PA2G4 mRNA (PMID 17942748)
- [Tetrachlorodibenzodioxin co-treated with the compound] results in increased expression of PABPC1 mRNA (PMID 17942748)
- [Tetrachlorodibenzodioxin co-treated with the compound] results in increased expression of PABPC2 mRNA (PMID 17942748)
- [Tetrachlorodibenzodioxin co-treated with the compound] results in increased expression of PACRG mRNA (PMID 17942748)
- [Tetrachlorodibenzodioxin co-treated with the compound] results in increased expression of PACSIN2 mRNA (PMID 17942748)
- [Tetrachlorodibenzodioxin co-treated with the compound] results in increased expression of PADI2 mRNA (PMID 17942748)
- [Tetrachlorodibenzodioxin co-treated with the compound] results in increased expression of PAFAH1B1 mRNA (PMID 17942748)
- [Tetrachlorodibenzodioxin co-treated with the compound] results in increased expression of PAIP2 mRNA (PMID 17942748)
- [Tetrachlorodibenzodioxin co-treated with the compound] results in decreased expression of PAK2 mRNA (PMID 17942748)
- [Tetrachlorodibenzodioxin co-treated with the compound] results in increased expression of PAK4 mRNA (PMID 17942748)
- [Tetrachlorodibenzodioxin co-treated with the compound] results in increased expression of PAKAP mRNA (PMID 17942748)
- [Tetrachlorodibenzodioxin co-treated with the compound] results in increased expression of PAN2 mRNA (PMID 17942748)
- [Tetrachlorodibenzodioxin co-treated with the compound] results in increased expression of PANK1 mRNA (PMID 17942748)
- [Tetrachlorodibenzodioxin co-treated with the compound] results in increased expression of PANK2 mRNA (PMID 17942748)
- [Tetrachlorodibenzodioxin co-treated with the compound] results in increased expression of PAPOLB mRNA (PMID 17942748)
- [Tetrachlorodibenzodioxin co-treated with the compound] results in increased expression of PARD6A mRNA (PMID 17942748)
- [Tetrachlorodibenzodioxin co-treated with the compound] results in increased expression of PARP1 mRNA (PMID 17942748)
- [Tetrachlorodibenzodioxin co-treated with the compound] results in increased expression of PARP2 mRNA (PMID 17942748)
- [Tetrachlorodibenzodioxin co-treated with the compound] results in increased expression of PAX1 mRNA (PMID 17942748)
- [Tetrachlorodibenzodioxin co-treated with the compound] results in increased expression of PAXIP1 mRNA (PMID 17942748)
- [Tetrachlorodibenzodioxin co-treated with the compound] results in increased expression of PBP2 mRNA (PMID 17942748)
- [Tetrachlorodibenzodioxin co-treated with the compound] results in increased expression of PCBP1 mRNA (PMID 17942748)
- [Tetrachlorodibenzodioxin co-treated with the compound] results in increased expression of PCBP3 mRNA (PMID 17942748)
- [Tetrachlorodibenzodioxin co-treated with the compound] results in increased expression of PCBP4 mRNA (PMID 17942748)
- [Tetrachlorodibenzodioxin co-treated with the compound] results in increased expression of PCCA mRNA (PMID 17942748)
- [Tetrachlorodibenzodioxin co-treated with the compound] results in increased expression of PCCB mRNA (PMID 17942748)
- [Tetrachlorodibenzodioxin co-treated with the compound] results in decreased expression of PCDH7 mRNA (PMID 17942748)

Compound: Ethinyl Estradiol (MeSH D004997)
